Reaction: 6 CO2 + 11 NADP(+) + 6 ACP + tetradecenoyl-[acyl-carrier protein] + 6 H2O = Acyl-[acyl-carrier protein] + 6 Malonyl-acyl-carrierprotein- + 11 NADPH
Not balanced or not checked.

The same reaction in each source database:
- ModelSEED: 11 NADPH + 11 H+ + 6 Malonyl-acyl-carrierprotein- + Acyl-[acyl-carrier protein] = 6 H2O + 11 NADP + 6 CO2 + 6 ACP + tetradecenoyl-[acyl-carrier protein]

Names: rll_497

Source identifiers: ModelSEED rxn11304
MetaNetX MNXR136601
